EC 3.2.1.1: alpha-amylase

Other names: glycogenase
Class: Hydrolases (EC 3.-.-.-) > Glycosylases (EC 3.2.-.-) > Glycosidases, i.e. enzymes hydrolyzing O- and S-glycosyl compounds (EC 3.2.1.-)
Reaction catalysed:
- Endohydrolysis of (1->4)-alpha-D-glucosidic linkages in polysaccharides containing three or more (1->4)-alpha-linked D-glucose units
Comments:
- Acts on starch, glycogen and related polysaccharides and oligosaccharides in a random manner; reducing groups are liberated in the alpha-configuration.
- The term 'alpha' relates to the initial anomeric configuration of the free sugar group released and not to the configuration of the linkage hydrolyzed.
Cofactors recorded on its proteins: Ca(2+) (118), chloride (55), Na(+) (3)
Pathways recorded on its proteins:
- Glycan biosynthesis; glycogen biosynthesis (3)
- Glycan degradation; starch degradation (2)
- Capsule biogenesis; capsule polysaccharide biosynthesis (2)

Swiss-Prot proteins (132 in 94 organisms):
- Acarus siro (Flour mite) (Tyroglyphus farinae): B0KZK1
- Aedes aegypti (Yellowfever mosquito) (Culex aegypti): AMY1 (P53354)
- Aeromonas hydrophila: P22630, amyA (P41131)
- Arabidopsis thaliana (Mouse-ear cress): AMY1 (Q8VZ56), AMY2 (Q8LFG1), AMY3 (Q94A41)
- Aspergillus awamori (Black koji mold): amyA (Q02905), amyB (Q02906)
- Aspergillus niger: P56271
- Aspergillus oryzae (strain ATCC 42149 / RIB 40) (Yellow koji mold): amy1 (P0C1B3), amy3 (P0C1B4)
- Aspergillus usamii (Aspergillus shirousami): amy (P30292)
- Bacillus amyloliquefaciens (Bacillus velezensis): P00692
- Bacillus licheniformis: amyS (P06278)
- Bacillus sp: P86331
- Bacillus subtilis (strain 168): amyE (P00691)
- Bacteroides thetaiotaomicron (strain ATCC 29148 / DSM 2079 / JCM 5827 / CCUG 10774 / NCTC 10582 / VPI-5482 / E50): susG (Q8A1G3)
- Butyrivibrio fibrisolvens: amyA (P30269)
- Capsicum annuum (Capsicum pepper): P86005
- Capsicum annuum var. annuum (Red pepper): P86072
- Capsicum chinense (Scotch bonnet) (Bonnet pepper): P86084, P86088, P86089, P86090
- Clostridium acetobutylicum (strain ATCC 824 / DSM 792 / JCM 1419 / IAM 19013 / LMG 5710 / NBRC 13948 / NRRL B-527 / VKM B-1787 / 2291 / W): amyA (P23671)
- Cytobacillus firmus (Bacillus firmus): C0HJE4
- Dermatophagoides pteronyssinus (European house dust mite): P49274
- Dictyoglomus thermophilum (strain ATCC 35947 / DSM 3960 / H-6-12): amyA (P09961), amyB (P14898), amyC (P14899)
- Drosophila ananassae (Fruit fly): Amy35 (Q23835), Amy58 (O18345), Amyrel (O18344)
- Drosophila atripex (Fruit fly): Amyrel (O77011)
- Drosophila auraria (Fruit fly): Amyrel (O77020)
- Drosophila bakoue (Fruit fly): Amyrel (O77019)
- Drosophila bipectinata (Fruit fly): Amyrel (Q9NJN8)
- Drosophila bocqueti (Fruit fly): Amyrel (O76284)
- Drosophila dossoui (Fruit fly): Amyrel (O77021)
- Drosophila elegans (Fruit fly): Amyrel (Q9NJP0)
- Drosophila ercepeae (Fruit fly): Amyrel (O77012)
- Drosophila erecta (Fruit fly): Amyrel (O76265)
- Drosophila jambulina (Fruit fly): Amyrel (Q9GQV3)
- Drosophila kikkawai (Fruit fly): Amyrel (O77013)
- Drosophila lini (Fruit fly): Amyrel (O76262)
- Drosophila mauritiana (Fruit fly): Amy-d (P54215), Amyrel (O77014)
- Drosophila melanogaster (Fruit fly): Amy-p (P08144), Amy-d (P81641), Amyrel (O18408)
- Drosophila orena (Fruit fly): Amyrel (O77015)
- Drosophila pseudoobscura pseudoobscura (Fruit fly): Amyrel (O18552)
- Drosophila punjabiensis (Fruit fly): Amyrel (O77022)
- Drosophila sechellia (Fruit fly): Amyrel (O76261)
- Drosophila serrata (Fruit fly): Amyrel (O76459)
- Drosophila simulans (Fruit fly): Amyrel (O77016)
- Drosophila subobscura (Fruit fly): Amyrel (O18420)
- Drosophila takahashii (Fruit fly): Amyrel (O77018)
- Drosophila teissieri (Fruit fly): Amyrel (O76260)
- Drosophila varians (Fruit fly): Amyrel (Q9NJN7)
- Drosophila willistoni (Fruit fly): Amyrel (O76263)
- Drosophila yakuba (Fruit fly): Amy-p (P83833), Amy-d (Q9BN01), Amyrel (O76264)
- Escherichia coli (strain K12): malS (P25718), amyA (P26612)
- Geobacillus stearothermophilus (Bacillus stearothermophilus): amyS (P06279)
- Haloarcula japonica (strain ATCC 49778 / DSM 6131 / JCM 7785 / NBRC 101032 / NCIMB 13157 / TR-1): malA (L8B068)
- Homo sapiens (Human): AMY1A (P0DUB6), AMY1B (P0DTE7), AMY1C (P0DTE8), AMY2B (P19961), AMY2A (P04746)
- Hordeum vulgare (Barley): AMY1.1 (P00693), AMY1.2 (P04063), AMY1.3 (P04747), AMY1.4 (P04748), AMY1.5 (P04749), AMY1.6 (P04750)
- Hypothenemus hampei (Coffee berry borer): Amy (A0A096XJN4)
- Lipomyces kononenkoae (Yeast): LKA1 (Q01117)
- Methanocaldococcus jannaschii (strain ATCC 43067 / DSM 2661 / JAL-1 / JCM 10045 / NBRC 100440) (Methanococcus jannaschii): MJ1611 (Q59006)
- Mus musculus (Mouse): Amy2a5 (P00688), Amy1 (P00687)
- Mycobacterium tuberculosis (strain ATCC 25618 / H37Rv): treS (P9WQ19)
- Mycobacterium tuberculosis (strain CDC 1551 / Oshkosh): treS (P9WQ18)
- Mycolicibacterium smegmatis (strain ATCC 700084 / mc(2)155) (Mycobacterium smegmatis): treS (A0R6E0)
- Niallia circulans (Bacillus circulans): igtZ (A0P8X0), P08137
- Oryza sativa subsp. indica (Rice): AMYC2 (A2YGY2), AMYC (A2WPU3)
- Oryza sativa subsp. japonica (Rice): AMY1.1 (P17654), AMY2A (Q0D9J1), AMY1.2 (P27932), AMY1.6 (P27937), AMY1.7 (P27939), AMY1.3 (P27933), AMY1.4 (P27934), AMY1B (Q0JMV4)
- Oryzias latipes (Japanese rice fish) (Japanese killifish): H2N0D4
- Paenibacillus polymyxa (Bacillus polymyxa): P21543
- Pecten maximus (King scallop) (Pilgrim's clam): P91778
- Phaedon cochleariae (Mustard beetle): O97396
- Priestia megaterium (Bacillus megaterium): P20845
- Pseudoalteromonas haloplanktis (Alteromonas haloplanktis): amy (P29957)
- Pyrococcus abyssi (strain GE5 / Orsay): amyA (Q9V298)
- Pyrococcus furiosus (strain ATCC 43587 / DSM 3638 / JCM 8422 / Vc1): amyA (P49067)
- Pyrococcus horikoshii (strain ATCC 700860 / DSM 12428 / JCM 9974 / NBRC 100139 / OT-3): amyA (O57932)
- Rattus norvegicus (Rat): Amy2 (P00689)
- Saccharomycopsis fibuligera (Yeast): ALP1 (P21567)
- Salmonella typhimurium (strain LT2 / SGSC1412 / ATCC 700720): amyA (P26613)
- Schwanniomyces occidentalis (Yeast) (Debaryomyces occidentalis): AMY1 (P19269), SWA2 (Q08806)
- Streptomyces griseus: amy (P30270)
- Streptomyces hygroscopicus: P08486
- Streptomyces limosus (Streptomyces albidoflavus): aml (P09794)
- Streptomyces lividans: amy (Q05884)
- Streptomyces thermoviolaceus: amy (P27350)
- Streptomyces violaceus (Streptomyces venezuelae): aml (P22998)
- Struthio camelus (Common ostrich): P83053
- Sus scrofa (Pig): AMY2 (P00690)
- Tenebrio molitor (Yellow mealworm beetle): P56634
- Thermoanaerobacter ethanolicus subsp. thermohydrosulfuricus (Thermoanaerobacter thermohydrosulfuricus): apu (P16950)
- Thermoanaerobacter pseudethanolicus (strain ATCC 33223 / 39E) (Clostridium thermohydrosulfuricum): apu (P38939)
- Thermoanaerobacterium saccharolyticum: apu (P36905)
- Thermoanaerobacterium thermosulfurigenes (Clostridium thermosulfurogenes): amyB (P38536)
- Thermomonospora curvata: tam (P29750)
- Tityus serrulatus (Brazilian yellow scorpion): P85843
- Tribolium castaneum (Red flour beetle): P09107
- Triticum aestivum (Wheat): AMY1.1 (P08117)
- Vigna mungo (Black gram) (Phaseolus mungo): AMY1.1 (P17859)
